T-box(Leu) regulon
Clostridium sp. L2-50, RegPrecise 3

Biological process: Amino acid metabolism
Effector: Leu-tRNA
Regulator family: RF00230
Regulog: T-box(Leu) - Clostridiaceae
Regulator type: RNA regulatory element
Size: 1 genes in 1 operons
Method: comparative genomics reconstruction; positions are relative to the first gene's start codon

Regulated operons:
- leuA1. Element: ATAATACGATGAAGA... at -284 (score 119.1). Genes: leuA1 (CLOL250_00490): 2-isopropylmalate synthase (EC 2.3.3.13).
